# MicA regulon

Organism: Escherichia coli K-12 MG1655
Source: RegulonDB 14.5
Regulator type: small RNA
Targets: 18 genes (0 activated, 18 repressed, 0 both)
Sequences: binding site in capitals, flanks in lower case

Regulated transcription units and genes:
- ompA: ompA, outer membrane protein A
    repressor, site cgtattttggATGATAACGAGGCGCaaaaaatgaa at -13.0 from the first gene; strong evidence (inferred from direct assay; site mutation). PMID 16204185, 16313626
- ompX: ompX, outer membrane protein X
    repressor, site tgaggtggttATGAAAAAAATTGCATGTCTTTcagcactggc at 10.5 from the first gene; strong evidence (inferred from mutant phenotype; site mutation). PMID 18619465, 21768388
- yliM-ompX: yliM, protein YliM; ompX, outer membrane protein X
    repressor, site tgaggtggttATGAAAAAAATTGCATGTCTTTcagcactggc at 128.5 from the first gene; strong evidence (inferred from mutant phenotype; site mutation). PMID 18619465, 21768388
- phoPQ: phoP, DNA-binding transcriptional dual regulator PhoP; phoQ, sensor histidine kinase PhoQ
    repressor, site taattaagacAGGGAGAAATAAAAATGCGCGTactggttgtt at -3.5 from the first gene; strong evidence (site mutation; inferred from physical interaction). PMID 20345657, 23300478
- lamB: lamB, maltose outer membrane channel / phage lambda receptor protein
    repressor, site gcaatgactcAGGAGATAGAATGATGATTACTCTGCGcaaacttcct at 3.0 from the first gene; weak evidence (inferred from expression pattern). PMID 21768388
- ompW: ompW, outer membrane protein W
    repressor, site ataacgacggAGCGGATATGAAAAAGTTAACAGTGGCGGCTTtggcagtaac at 8.5 from the first gene; weak evidence (inferred from expression pattern). PMID 21768388
- tsx: tsx, nucleoside-specific channel-forming protein Tsx
    repressor, site aaatatttagAAACGCAATTTGCGCCTTTTTCactcccgcaa at -46.5 from the first gene; strong evidence (inferred from expression pattern; site mutation). PMID 21768388
- ygiM: ygiM, putative signal transduction protein (SH3 domain)
    repressor, site gacctgacacAGAGGATTCCGATTGATGTCGAATGCTTTGCGtagcgacact at -73.5 from the first gene; weak evidence (inferred from expression pattern). PMID 21768388
- yfeK: yfeK, DUF5329 domain-containing protein YfeK
    repressor, site cacaaaacaaGGATAAGGTAATTCAATGAAGAAAATCATTTGTCtggtcattac at 1.5 from the first gene; weak evidence (inferred from expression pattern). PMID 21768388
- ecnB: ecnB, bacteriolytic entericidin B lipoprotein
    repressor, site attacctaaaAGGAAGACGTTATGGTGAAGAAGACAATTGcagcgatctt at 3.5 from the first gene; weak evidence (inferred from expression pattern). PMID 21768388
- fimB: fimB, Type 1 fimbriae regulatory protein FimB
    repressor, site taaaaatgttGGATTATTGCTAACCCAGCACAGCTAGTGCGCGTCtgtaattata at -39.0 from the first gene; weak evidence (inferred from expression pattern). PMID 21768388
- lpxT: lpxT, lipid A-core phosphotransferase
    repressor, site gaagctgactGGAATGCCTTGCAGAGCGCGCtgttgaagct at -81.0 from the first gene; weak evidence (inferred from expression pattern). PMID 21768388
- ldtC: ldtC, L,D-transpeptidase LdtC
    repressor, site atttattatgGATTTTTGGTGATGATCAAAACGCGTTtttctcgctg at 5.0 from the first gene; weak evidence (inferred from expression pattern). PMID 21768388
- tolB-pal-ybgF: tolB, Tol-Pal system periplasmic protein TolB; pal, peptidoglycan-associated outer membrane lipoprotein Pal; cpoB, cell division coordinator CpoB
    repressor, site aagtgctgaaAGGGCTGATGATTGCTCTGcctgttatgg at 1359.0 from the first gene; weak evidence (inferred from expression pattern). PMID 21768388
- pal: pal, peptidoglycan-associated outer membrane lipoprotein Pal
    repressor, site aagtgctgaaAGGGCTGATGATTGCTCTGcctgttatgg at 32.0 from the first gene; weak evidence (inferred from expression pattern). PMID 21768388
- cpoB: cpoB, cell division coordinator CpoB
    repressor, site ctgcagtactGGGTCATGACGAAGCGGCATACTCCAAAAACCGTCGTGcggtactggt at -45.5 from the first gene; weak evidence (inferred from expression pattern). PMID 21768388
- gloA: gloA, lactoylglutathione lyase
    repressor, site ttagccatttTGAGGATAAAAAGATGCGTCTTCTTcataccatgc at -1.0 from the first gene; weak evidence (inferred from expression pattern). PMID 21768388

Encoded by: micA
Also called: SraD; PsrA10; MicA
